ACOT12: pathway-derived functional interactions
Reactome functional interaction network. Organism: Homo sapiens.

- ACOT12 is acted on by [activation] PCTP.